3-((3-cholamidopropyl)dimethylammonium)-1-propanesulfonate
Rattus norvegicus, Comparative Toxicogenomics Database, MeSH C028213

Effects on cell and tissue processes:
- 3-((3-cholamidopropyl)dimethylammonium)-1-propanesulfonate results in increased negative regulation of protein localization to nucleus, in Hepatocytes, Cell Line, Tumor (PMID 24184208)
- [3-((3-cholamidopropyl)dimethylammonium)-1-propanesulfonate results in increased negative regulation of protein localization to nucleus] which affects the localization of MAPK8 protein, in Hepatocytes, Cell Line, Tumor (PMID 24184208)
- 3-((3-cholamidopropyl)dimethylammonium)-1-propanesulfonate inhibits the reaction [(3R)-((2,3-dihydro-5-methyl-3-((4-morpholinyl)methyl)pyrrolo-(1,2,3-de)-1,4-benzoxazin-6-yl)(1-naphthalenyl))methanone analog inhibits the reaction [Norepinephrine results in increased vasoconstriction]], in Retina, Capillaries (PMID 29059679)
- 3-((3-cholamidopropyl)dimethylammonium)-1-propanesulfonate inhibits the reaction [Nicotine results in increased vasodilation], in Kidney, Blood Vessels (PMID 18533147)
